Category: A-549
Organism: Homo sapiens
Source: UniProt tissue, tissue

Members (4):
AKT1S1, CARD11, MACF1, TNFRSF10B